Pathway figure: Cytosolic RNA and DNA-induced type I IFN signaling pathway and its regulators
Paper: Mechanisms and pathways of innate immune activation and regulation in health and cancer. Jun Cui, et al. Hum Vaccin Immunother. 2014 Nov;10(11):3270-3285. PMC4514086, Figure 3
Automatic matches of the figure's words to Homo sapiens gene names (unchecked): TRIM25, RNF135, NLRC5, RIGI, CGAS, DDX41, IFI16, USP3, MAVS, NLRX1, TRAF3, ATG12, ATG5, NLRC3, PCBP2, TRIM56, TRIM32, NLRP4, TBK1, IRF3, IRF7, GSK3B, NMI, TRIM21, TRAF2, TRAF6

Caption: A schematic representation of cytosolic RNA and DNA-induced type I IFN signaling pathway and its regulators. RIG-I and MDA5 recognize different groups of viral RNAs and initiate signaling cascades that begin with prion-like polymerization of MAVS. MAVS recruits and activates TRAF2, TRAF3, TRAF5, and TRAF6. Polyubiquitin chains on these ligases are sensed by NEMO through its ubiquitin-binding domains, in turn, recruiting IKK and TBK1 complexes to phosphorylate IκBα and IRF3, respectively. LGP2 may function as a regulator to modulate the activity of RIG-I and MDA5. Viral DNA could activate cGAS and other DNA sensors, which are all proposed to transduce signals to the ER-localized adaptor protein STING. STING triggers TBK1‑dependent type I IFN response. RNA polymerase III transcribes the DNA into 5'ppp-RNA, which triggers the RIG-I pathway. Most of the key molecules involved in the RNA- and DNA-sensing pathways can be targeted by E3 ligases, deubiquitinases or regulatory NLRs, which negatively (red blunt arrow) or positively (green arrow) regulate type I IFN responses.
